Curated chemical-gene interactions, Comparative Toxicogenomics Database
Organism: Rattus norvegicus

The compound results in increased expression of protein:
- Bax, Casp3, Gsk3b, Psen1, Rela (PMID 34133789)

The compound results in decreased expression of protein:
- Bcl2, Ctnnb1, Dlg4, Fzd2, Nfkbia (PMID 34133789)

The compound results in increased expression of mRNA:
- Bax, Casp3 (PMID 34133789)

The compound results in increased phosphorylation of protein:
- Ctnnb1, Mapt (PMID 34133789)

The compound results in decreased phosphorylation of protein:
- Dlg4, Gsk3b (PMID 34133789)

The compound results in decreased expression of mRNA:
- Bcl2 (PMID 34133789)

Interactions in context:
- Thioctic Acid inhibits the reaction [the compound results in increased expression of BAX mRNA] (PMID 34133789)
- Thioctic Acid inhibits the reaction [the compound results in increased expression of BAX protein] (PMID 34133789)
- Thioctic Acid inhibits the reaction [the compound results in decreased expression of BCL2 protein] (PMID 34133789)
- Thioctic Acid inhibits the reaction [the compound results in increased expression of CASP3 mRNA] (PMID 34133789)
- Thioctic Acid inhibits the reaction [the compound results in increased expression of CASP3 protein] (PMID 34133789)
- Thioctic Acid inhibits the reaction [the compound results in decreased expression of CTNNB1 protein] (PMID 34133789)
- Thioctic Acid inhibits the reaction [the compound results in increased phosphorylation of CTNNB1 protein] (PMID 34133789)
- Thioctic Acid inhibits the reaction [the compound results in decreased expression of DLG4 protein] (PMID 34133789)
- Thioctic Acid inhibits the reaction [the compound results in decreased phosphorylation of DLG4 protein] (PMID 34133789)
- Thioctic Acid inhibits the reaction [the compound results in decreased expression of FZD2 protein] (PMID 34133789)
- Thioctic Acid inhibits the reaction [the compound results in decreased phosphorylation of GSK3B protein] (PMID 34133789)
- Thioctic Acid inhibits the reaction [the compound results in increased expression of GSK3B protein] (PMID 34133789)
- Thioctic Acid inhibits the reaction [the compound results in increased phosphorylation of MAPT protein] (PMID 34133789)
- Thioctic Acid inhibits the reaction [the compound results in decreased expression of NFKBIA protein] (PMID 34133789)
- Thioctic Acid inhibits the reaction [the compound results in increased expression of PSEN1 protein] (PMID 34133789)
- Thioctic Acid inhibits the reaction [the compound results in increased expression of RELA protein] (PMID 34133789)

Effects on cell and tissue processes:
- the compound results in increased positive regulation of apoptotic process, in PC12 Cells (PMID 34133789)
- Thioctic Acid inhibits the reaction [the compound results in increased positive regulation of apoptotic process], in PC12 Cells (PMID 34133789)
- the compound results in decreased positive regulation of cell population proliferation, in PC12 Cells (PMID 34133789)
- Thioctic Acid inhibits the reaction [the compound results in decreased positive regulation of cell population proliferation], in PC12 Cells (PMID 34133789)
- the compound results in increased positive regulation of reactive oxygen species biosynthetic process, in PC12 Cells (PMID 34133789)
- Thioctic Acid inhibits the reaction [the compound results in increased positive regulation of reactive oxygen species biosynthetic process], in PC12 Cells (PMID 34133789)

Compound: amyloid beta-protein (25-35) (MeSH C074636)
